Inorganic Ion Transport and Metabolism in Shigella flexneri 5 str. 8401
Subsystem of iSFV_1184, a genome-scale metabolic model of Shigella flexneri 5 str. 8401. It holds 116 reactions and 75 genes.

reaction | equation | compartment | EC | gene rule | PMID
AGt3: Silver transport out via proton antiport | Silver [cytosol] + H+ [extracellular space] -> Silver [extracellular space] + H+ [cytosol] | several | - | cusC and ylcC and cusB and ybdE | -
ARBTNR1: Aerobactin reductase | 2 Aerobactin + FADH2 -> 2 Aerobactin minus Fe3 + FAD + 2 Fe2+ + 2 H+ | cytosol | - | - | -
ARBTNtpp: Aerobactin secretion (to periplasm) | Aerobactin minus Fe3 [cytosol] + H+ [periplasm] -> Aerobactin minus Fe3 [periplasm] + H+ [cytosol] | several | - | - | -
FE2t3pp: Iron (Fe+2) transport out via proton antiport (periplasm) | Fe2+ [cytosol] + H+ [periplasm] -> Fe2+ [periplasm] + H+ [cytosol] | several | - | yiiP | -
FE2abcpp: Iron (II) transport via ABC system (periplasm) | ATP [cytosol] + Fe2+ [periplasm] + H2O [cytosol] -> ADP [cytosol] + Fe2+ [cytosol] + H+ [cytosol] + Phosphate [cytosol] | several | - | feoB | -
FE2t2pp: Iron (II) transport in via proton symport (periplasm) | Fe2+ [periplasm] + H+ [periplasm] -> Fe2+ [cytosol] + H+ [cytosol] | several | - | SFV_2449 | -
FE2tpp: Iron (+2) transport in via permease (no H+) | Fe2+ [periplasm] -> Fe2+ [cytosol] | several | - | ygiE | -
FEROpp: Ferroxidase | 4 Fe2+ + 4 H+ + O2 -> 4 Iron (Fe3+) + 2 H2O | periplasm | 1.16.3.1 | yacK | -
FE3abcpp: Iron (III) transport via ABC system (periplasm to cytoplasm) | ATP [cytosol] + Iron (Fe3+) [periplasm] + H2O [cytosol] -> ADP [cytosol] + Iron (Fe3+) [cytosol] + H+ [cytosol] + Phosphate [cytosol] | several | 3.6.3.30 | - | -
ARBTNR2: Aerobactin reductase | 2 Aerobactin + Reduced FMN -> 2 Aerobactin minus Fe3 + 2 Fe2+ + FMN + 2 H+ | cytosol | - | - | -
ARBTNR3: Aerobactin reductase | 2 Aerobactin + Reduced riboflavin -> 2 Aerobactin minus Fe3 + 2 Fe2+ + 2 H+ + Riboflavin | cytosol | - | - | -
ARBTNexs: Aerobactin Fe-loading reaction (spontaneous) | Aerobactin minus Fe3 + Iron (Fe3+) -> Aerobactin | extracellular space | - | none (spontaneous) | -
CPGNR1: Coprogen(Fe(III)) reductase | 2 Coprogen + FADH2 -> 2 Coprogen unloaded (no Fe(III)) + FAD + 2 Fe2+ + 2 H+ | cytosol | - | - | -
CPGNUtpp: Coprogen unloaded secretion | Coprogen unloaded (no Fe(III)) [cytosol] + H+ [periplasm] -> Coprogen unloaded (no Fe(III)) [periplasm] + H+ [cytosol] | several | - | - | -
CPGNUtex: Coprogen unloaded secretion (extracellular) | Coprogen unloaded (no Fe(III)) [periplasm] + H+ [periplasm] -> Coprogen unloaded (no Fe(III)) [extracellular space] + H+ [cytosol] | several | - | - | -
CPGNexs: Coprogen Fe-loading reaction (spontaneaous) | Coprogen unloaded (no Fe(III)) + Iron (Fe3+) -> Coprogen | extracellular space | - | none (spontaneous) | -
CPGNR2: Coprogen(Fe(III)) reductase | 2 Coprogen + Reduced FMN -> 2 Coprogen unloaded (no Fe(III)) + 2 Fe2+ + FMN + 2 H+ | cytosol | - | - | -
CPGNR3: Coprogen(Fe(III)) reductase | 2 Coprogen + Reduced riboflavin -> 2 Coprogen unloaded (no Fe(III)) + 2 Fe2+ + 2 H+ + Riboflavin | cytosol | - | - | -
CLt3_2pp: Chloride transport out via proton antiport (2:1) (periplasm) | 2 Chloride [periplasm] + H+ [cytosol] -> 2 Chloride [cytosol] + H+ [periplasm] | several | - | yadQ or SFV_1607 | -
CU1abcpp: Copper (Cu +1) ABC transporter (periplasm) | ATP [cytosol] + Cu+ [cytosol] + H2O [cytosol] -> ADP [cytosol] + Cu+ [periplasm] + H+ [cytosol] + Phosphate [cytosol] | several | 3.6.3.54 | ybaR | -
CU1Opp: Cuprous Oxidase (Cu+1) | 4 Cu+ + 4 H+ + O2 -> 4 Copper + 2 H2O | periplasm | 1.16.3 | yacK | -
CU2tpp: Copper transport in via permease (no H+) | Copper [periplasm] -> Copper [cytosol] | several | - | ygiE | -
CU2abcpp: Copper (Cu+2) ABC transporter (periplasm) | ATP [cytosol] + Copper [cytosol] + H2O [cytosol] -> ADP [cytosol] + Copper [periplasm] + H+ [cytosol] + Phosphate [cytosol] | several | 3.6.3.4 | zntA | -
CYANSTpp: Cyanide sulfurtransferase (periplasmic) | Hydrogen cyanide + Thiosulfate -> H+ + Sulfite + Thiocyanate | periplasm | 2.8.1.1 | pspE | -
CA2t3pp: Calcium (Ca+2) transport out via proton antiport (periplasm) | Calcium [cytosol] + H+ [periplasm] -> Calcium [periplasm] + H+ [cytosol] | several | - | chaA | -
CAt6pp: Calcium / sodium antiporter (1:1) | Calcium [cytosol] + Sodium [periplasm] <-> Calcium [periplasm] + Sodium [cytosol] | several | - | yrbG | -
FDMO3: FMNH2-dependent monooxygenase (ethanesulfonate) | Ethanesulfonate + Reduced FMN + O2 -> Acetaldehyde + FMN + H2O + H+ + Sulfite | cytosol | - | ycbN | -
FDMO4: FMNH2-dependent monooxygenase (butanesulfonate) | Butanesulfonate + Reduced FMN + O2 -> Butanal + FMN + H2O + H+ + Sulfite | cytosol | 1.14.14.5 | ycbN | -
FDMO6: FMNH2-dependent monooxygenase (sulfoacetate) | Reduced FMN + O2 + Sulfoacetate -> FMN + Glyoxylate + H2O + H+ + Sulfite | cytosol | - | ycbN | -
FDMO: FMNH2-dependent monooxygenase | Reduced FMN + Isethionic acid + O2 -> FMN + Glycolaldehyde + H2O + H+ + Sulfite | cytosol | 1.14.14.5 | ycbN | -
FDMO2: FMNH2-dependent monooxygenase (methanesulfonate) | Reduced FMN + Methanesulfonate + O2 -> Formaldehyde + FMN + H2O + H+ + Sulfite | cytosol | 1.14.14.34, 1.14.14.5 | ycbN | -
FE3DHBZSabcpp: Ferric 2,3-dihydroxybenzoylserine transport via ABC system (periplasm) | ATP [cytosol] + Ferric 2,3-dihydroxybenzoylserine [periplasm] + H2O [cytosol] -> ADP [cytosol] + Ferric 2,3-dihydroxybenzoylserine [cytosol] + H+ [cytosol] + Phosphate [cytosol] | several | - | fepB and fepC and fepD and fepG | -
FE3DHBZR: Release of Fe(III) from ferric 2,3-dihydroxybenzoylserine | Ferric 2,3-dihydroxybenzoylserine -> 2,3-dihydroxybenzoylserine + Iron (Fe3+) | cytosol | - | - | -
FE3HOXabcpp: Ferric-dicitrate transport via ABC system (periplasm) | ATP [cytosol] + Fe(III)hydroxamate [periplasm] + H2O [cytosol] -> ADP [cytosol] + Fe(III)hydroxamate [cytosol] + H+ [cytosol] + Phosphate [cytosol] | several | - | fhuB and fhuC and fhuD | -
FE3HOXR1: Fe(III)hydroxamate reductase | FADH2 + 2 Fe(III)hydroxamate -> FAD + 2 Fe2+ + 2 Fe(III)hydoxamate, unloaded + 2 H+ | cytosol | - | - | -
FE3HOXUtex: Fe(III)hydroxamate unloaded secretion | Fe(III)hydoxamate, unloaded [cytosol] + H+ [periplasm] -> Fe(III)hydoxamate, unloaded [periplasm] + H+ [cytosol] | several | - | - | -
FE3HOXUtpp: Fe(III)hydroxamate unloaded secretion (extracellular) | Fe(III)hydoxamate, unloaded [periplasm] + H+ [periplasm] -> Fe(III)hydoxamate, unloaded [extracellular space] + H+ [cytosol] | several | - | - | -
FE3HOXexs: Fe(III) hydroxamate Fe-loading reaction (spontaneaous) | Iron (Fe3+) + Fe(III)hydoxamate, unloaded -> Fe(III)hydroxamate | extracellular space | - | none (spontaneous) | -
FE3HOXR2: Fe(III)hydroxamate reductase | 2 Fe(III)hydroxamate + Reduced FMN -> 2 Fe2+ + 2 Fe(III)hydoxamate, unloaded + FMN + 2 H+ | cytosol | - | - | -
FE3HOXR3: Fe(III)hydroxamate reductase | 2 Fe(III)hydroxamate + Reduced riboflavin -> 2 Fe2+ + 2 Fe(III)hydoxamate, unloaded + 2 H+ + Riboflavin | cytosol | - | - | -
FECRMabcpp: Ferrichrome transport via ABC system (periplasm) | ATP [cytosol] + Ferrichrome [periplasm] + H2O [cytosol] -> ADP [cytosol] + Ferrichrome [cytosol] + H+ [cytosol] + Phosphate [cytosol] | several | 3.6.3.34 | fhuB and fhuC and fhuD | -
FECRMR1: Ferrichrome reductase | FADH2 + 2 Ferrichrome -> FAD + 2 Fe2+ + 2 Ferrichrome minus Fe(III) + 2 H+ | cytosol | - | - | -
FECRMUtpp: Ferrichrome (minus Fe) secretion (to periplasm) | Ferrichrome minus Fe(III) [cytosol] + H+ [periplasm] -> Ferrichrome minus Fe(III) [periplasm] + H+ [cytosol] | several | - | - | -
FECRMUtex: Ferrichrome (minus Fe) secretion (to extracellular) | Ferrichrome minus Fe(III) [periplasm] + H+ [periplasm] -> Ferrichrome minus Fe(III) [extracellular space] + H+ [cytosol] | several | - | - | -
FECRMexs: Ferrichrome Fe(III)-loading reaction (spontaneous) | Iron (Fe3+) + Ferrichrome minus Fe(III) -> Ferrichrome | extracellular space | - | none (spontaneous) | -
FECRMR2: Ferrichrome reductase | 2 Ferrichrome + Reduced FMN -> 2 Fe2+ + 2 Ferrichrome minus Fe(III) + FMN + 2 H+ | cytosol | - | - | -
FECRMR3: Ferrichrome reductase | 2 Ferrichrome + Reduced riboflavin -> 2 Fe2+ + 2 Ferrichrome minus Fe(III) + 2 H+ + Riboflavin | cytosol | - | - | -
FEENTERabcpp: Fe-enterobactin transport via ABC system (periplasm) | ATP [cytosol] + Fe-enterobactin [periplasm] + H2O [cytosol] -> ADP [cytosol] + Fe-enterobactin [cytosol] + H+ [cytosol] + Phosphate [cytosol] | several | 3.6.3.34 | fepB and fepC and fepD and fepG | -
ENTERES2: Enterochelin Esterase (Fe containing) | Fe-enterobactin + 3 H2O -> 3 2,3-dihydroxybenzoylserine + Iron (Fe3+) + 3 H+ | cytosol | - | fes | -
FEENTERR1: Fe-enterobactin reduction (Fe(III)-unloading) | FADH2 + 2 Fe-enterobactin -> 2 Enterochelin + FAD + 2 Fe2+ + 2 H+ | cytosol | - | - | -
ENTERES: Enterochelin Esterase | Enterochelin + 3 H2O -> 3 2,3-dihydroxybenzoylserine + 3 H+ | cytosol | 3.1.1 | fes | -
ENTERH: Enterobactin hydrolase | Enterochelin + H2O -> 2-3-dihydroxybenzoylserine trimer | cytosol | - | fes | -
FEENTERR2: Fe-enterobactin reduction (Fe(III)-unloading) | 2 Fe-enterobactin + Reduced FMN -> 2 Enterochelin + 2 Fe2+ + FMN + 2 H+ | cytosol | - | - | -
FEENTERR3: Fe-enterobactin reduction (Fe(III)-unloading) | 2 Fe-enterobactin + Reduced riboflavin -> 2 Enterochelin + 2 Fe2+ + 2 H+ + Riboflavin | cytosol | - | - | -
FEENTERtex: Enterochelin transport (secretion periplasm) | Enterochelin [periplasm] + H+ [periplasm] -> Enterochelin [extracellular space] + H+ [cytosol] | several | - | tolC | -
FEENTERexs: Enterobactin Fe(III) binding (spontaneous) | Enterochelin + Iron (Fe3+) -> Fe-enterobactin | extracellular space | - | none (spontaneous) | -
FEOXAMabcpp: Ferroxamine transport via ABC system (periplasm) | ATP [cytosol] + Generic ferrioxamine-Fe-III [periplasm] + H2O [cytosol] -> ADP [cytosol] + Generic ferrioxamine-Fe-III [cytosol] + H+ [cytosol] + Phosphate [cytosol] | several | - | fhuB and fhuC and fhuD | -
FEOXAMR1: Ferroxamine reductase | FADH2 + 2 Generic ferrioxamine-Fe-III -> FAD + 2 Fe2+ + 2 Ferroxamine minus Fe(3) + 2 H+ | cytosol | - | fhuF | -
FEOXAMUtpp: Ferroxamine (minus Fe3) secretion (to periplasm) | Ferroxamine minus Fe(3) [cytosol] + H+ [periplasm] -> Ferroxamine minus Fe(3) [periplasm] + H+ [cytosol] | several | - | - | -
FEOXAMUtex: Ferroxamine (minus Fe3) secretion (to extracellular) | Ferroxamine minus Fe(3) [periplasm] + H+ [periplasm] -> Ferroxamine minus Fe(3) [extracellular space] + H+ [cytosol] | several | - | - | -
FEOXAMexs: Ferroxamine Fe3-loading reaction (spontaneous) | Iron (Fe3+) + Ferroxamine minus Fe(3) -> Generic ferrioxamine-Fe-III | extracellular space | - | none (spontaneous) | -
FEOXAMR2: Ferroxamine reductase | 2 Generic ferrioxamine-Fe-III + Reduced FMN -> 2 Fe2+ + 2 Ferroxamine minus Fe(3) + FMN + 2 H+ | cytosol | - | fhuF | -
FEOXAMR3: Ferroxamine reductase | 2 Generic ferrioxamine-Fe-III + Reduced riboflavin -> 2 Fe2+ + 2 Ferroxamine minus Fe(3) + 2 H+ + Riboflavin | cytosol | - | fhuF | -
HG2abcpp: Mercury (Hg+2) ABC transporter (periplasm) | ATP [cytosol] + H2O [cytosol] + Mercury charged 2 [cytosol] -> ADP [cytosol] + H+ [cytosol] + Mercury charged 2 [periplasm] + Phosphate [cytosol] | several | - | zntA | -
HG2t3pp: Mercury (Hg+2) transport out via proton antiport (periplasm) | H+ [periplasm] + Mercury charged 2 [cytosol] -> H+ [cytosol] + Mercury charged 2 [periplasm] | several | - | yiiP | -
MOBDabcpp: Molybdate transport via ABC system (periplasm) | ATP [cytosol] + H2O [cytosol] + Molybdate [periplasm] -> ADP [cytosol] + H+ [cytosol] + Molybdate [cytosol] + Phosphate [cytosol] | several | 3.6.3.29 | (modA and modB and modC) or (cysA and cysU and cysW and sbp) or (cysA and cysP and cysU and cysW) | -
MG2t3_2pp: Magnesium (Mg+2) transport in/out via proton antiport (periplasm) | 2 H+ [cytosol] + Magnesium [periplasm] <-> 2 H+ [periplasm] + Magnesium [cytosol] | several | - | - | -
MG2tpp: Magnesium (+2) transport in via diffusion | Magnesium [periplasm] -> Magnesium [cytosol] | several | - | corA | -
MG2uabcpp: Magnesium (Mg+2) ABC transporter (ubtake, periplasm) | ATP [cytosol] + H2O [cytosol] + Magnesium [periplasm] -> ADP [cytosol] + H+ [cytosol] + Magnesium [cytosol] + Phosphate [cytosol] | several | 3.6.3.2 | mgtA | -
N2Otpp: Nitrious oxide transport (diffusion) | Nitrous oxide [periplasm] <-> Nitrous oxide [cytosol] | several | - | none (spontaneous) | -
NOtpp: NO transport (diffusion) | Nitric oxide [periplasm] <-> Nitric oxide [cytosol] | several | - | none (spontaneous) | -
NAt3_1p5pp: Sodium proton antiporter (H:NA is 1.5) (periplasm) | 3 H+ [periplasm] + 2 Sodium [cytosol] -> 3 H+ [cytosol] + 2 Sodium [periplasm] | several | - | nhaB | -
NAt3_2pp: Sodium proton antiporter (H:NA is 2) (periplasm) | 2 H+ [periplasm] + Sodium [cytosol] -> 2 H+ [cytosol] + Sodium [periplasm] | several | - | nhaA | -
NAt3pp: Sodium transport out via proton antiport (cytoplasm to periplasm) | H+ [periplasm] + Sodium [cytosol] -> H+ [cytosol] + Sodium [periplasm] | several | - | cmr or chaA | -
NH4tpp: Ammonia reversible transport (periplasm) | Ammonium [periplasm] <-> Ammonium [cytosol] | several | - | amtB (can also be spontaneous) | -
O2tpp: O2 transport via diffusion (periplasm) | O2 [periplasm] <-> O2 [cytosol] | several | - | none (spontaneous) | -
PIt2rpp: Phosphate reversible transport via symport (periplasm) | H+ [periplasm] + Phosphate [periplasm] <-> H+ [cytosol] + Phosphate [cytosol] | several | - | pitA | -
PIuabcpp: Phosphate transport via ABC system (uptake, periplasm) | ATP [cytosol] + H2O [cytosol] + Phosphate [periplasm] -> ADP [cytosol] + H+ [cytosol] + 2 Phosphate [cytosol] | several | 3.6.3.27 | pstA and pstB and pstC and pstS | -
H2SO: Hydrogen sulfide oxidation | Hydrogen sulfide + 2 O2 -> 2 H+ + Sulfate | cytosol | - | - | -
SLNTtpp: Selenite transport via proton symport (periplasm) | H+ [periplasm] + Selenite [periplasm] -> H+ [cytosol] + Selenite [cytosol] | several | - | cysA and cysP and cysU and cysW | -
SELGTHR: Selenate glutathione reductase | 4 Reduced glutathione + 2 H+ + Selenite -> Selenodiglutathione + Oxidized glutathione + 3 H2O | cytosol | - | - | -
SELGTHR2: Selenate glutathione reductase II | Selenodiglutathione + H+ + NADPH -> Glutathiolselenolate + Reduced glutathione + NADP+ | cytosol | - | - | -
SELGTHR3: Selenate glutathione reductase III | Glutathiolselenolate + NADPH -> Reduced glutathione + NADP+ + Selenide | cytosol | - | - | -
ASR: Arsenate reductase | Arsenate + 2 Reduced glutathione -> Arsenite + Oxidized glutathione + H2O | cytosol | 1.20.4.1 | arsC and grxB | -
SO2tpp: SO2 transport via diffusion (periplasm) | Sulfur dioxide [periplasm] <-> Sulfur dioxide [cytosol] | several | - | none (spontaneous) | -
SO4t2pp: Sulfate transport in via proton symport (periplasm to cytoplasm) | H+ [periplasm] + Sulfate [periplasm] -> H+ [cytosol] + Sulfate [cytosol] | several | - | ychM | -
SULabcpp: Sulfate transport via ABC system (periplasm) | ATP [cytosol] + H2O [cytosol] + Sulfate [periplasm] -> ADP [cytosol] + H+ [cytosol] + Phosphate [cytosol] + Sulfate [cytosol] | several | 3.6.3.25 | (cysA and cysP and cysU and cysW) or (modA and modB and modC) or (cysA and cysU and cysW and sbp) | -
TSULabcpp: Thiosulfate transport via ABC system (periplasm) | ATP [cytosol] + H2O [cytosol] + Thiosulfate [periplasm] -> ADP [cytosol] + H+ [cytosol] + Phosphate [cytosol] + Thiosulfate [cytosol] | several | 3.6.3.25 | (cysA and cysP and cysU and cysW) or (cysA and cysU and cysW and sbp) | -
TUNGSabcpp: Tungstate transport via ABC system (periplasm) | ATP [cytosol] + H2O [cytosol] + Tungstate [periplasm] -> ADP [cytosol] + H+ [cytosol] + Phosphate [cytosol] + Tungstate [cytosol] | several | 3.6.3.55 | modA and modB and modC | -
SELtpp: Selenate transport via proton symport (periplasm) | 2 H+ [periplasm] + Selenate [periplasm] -> 2 H+ [cytosol] + Selenate [cytosol] | several | - | cysA and cysP and cysU and cysW | -
SELR: Selenate reductase | Menaquinol 8 + Selenate -> H2O + Menaquinone 8 + Selenite | cytosol | - | SFV_1557 and ynfF and SFV_1604 and SFV_1605 | -
SALCHS4FEabcpp: Salmochelin S4 Fe III transport via ABC system periplasm | ATP [cytosol] + H2O [cytosol] + Salmochelin-S4-Fe-III [periplasm] -> ADP [cytosol] + H+ [cytosol] + Phosphate [cytosol] + Salmochelin-S4-Fe-III [cytosol] | several | - | fepB and fepC and fepD and fepG | -
SALCHS4FEexs: Salmochelin S4 Fe III binding spontaneous | Iron (Fe3+) + Salmochelin-S4 -> Salmochelin-S4-Fe-III | extracellular space | - | none (spontaneous) | -
SALCHS2FEexs: Salmochelin s2 Fe III sequestration | Iron (Fe3+) + Salmochelin-S2 -> Salmochelin-S2-Fe-III | extracellular space | - | none (spontaneous) | -
SALCHS2FEabcpp: Salmochelin s2 Fe III transport via ABC system periplasm | ATP [cytosol] + H2O [cytosol] + Salmochelin-S2-Fe-III [periplasm] -> ADP [cytosol] + H+ [cytosol] + Phosphate [cytosol] + Salmochelin-S2-Fe-III [cytosol] | several | - | fepB and fepC and fepD and fepG | -
COBALT2abcpp: Cobalt (Co+2) ABC transporter (periplasm) | ATP [cytosol] + Co2+ [cytosol] + H2O [cytosol] -> ADP [cytosol] + Co2+ [periplasm] + H+ [cytosol] + Phosphate [cytosol] | several | - | zntA | -
COBALT2tpp: Cobalt transport in via permease (no H+) | Co2+ [periplasm] -> Co2+ [cytosol] | several | - | ygiE or corA | -
COBALT2t3pp: Cobalt (Co+2) transport out via proton antiport (periplasm) | Co2+ [cytosol] + H+ [periplasm] -> Co2+ [periplasm] + H+ [cytosol] | several | - | ybgR or yiiP | -
CD2abcpp: Cadmium (Cd+2) ABC transporter (periplasm) | ATP [cytosol] + Cadmium [cytosol] + H2O [cytosol] -> ADP [cytosol] + Cadmium [periplasm] + H+ [cytosol] + Phosphate [cytosol] | several | 3.6.3.46, 3.6.3.3 | zntA | -
CD2tpp: Cadmium (+2) transport in via permease (no H+) | Cadmium [periplasm] -> Cadmium [cytosol] | several | - | ygiE | -
CD2t3pp: Cadmium (Cd+2) transport out via proton antiport (periplasm) | Cadmium [cytosol] + H+ [periplasm] -> Cadmium [periplasm] + H+ [cytosol] | several | - | yiiP or ybgR | -
Kt2pp: Potassium transport in via proton symport (periplasm) | H+ [periplasm] + Potassium [periplasm] -> H+ [cytosol] + Potassium [cytosol] | several | - | (sapD and trkA and trkH) or kch or kup | -
Kt3pp: Potassium transport out via proton antiport (periplasm) | H+ [periplasm] + Potassium [cytosol] -> H+ [cytosol] + Potassium [periplasm] | several | - | chaA or cmr or kefB or kefC | -
MN2t3pp: Manganese (Mn+2) transport out via proton antiport (periplasm) | H+ [periplasm] + Manganese [cytosol] -> H+ [cytosol] + Manganese [periplasm] | several | - | yiiP or ybgR | -
MN2tpp: Manganese transport in via permease (no H+) | Manganese [periplasm] -> Manganese [cytosol] | several | - | ygiE | -
MNabc_1: Manganese Mn2 transport via ABC system periplasm | ATP [cytosol] + H2O [cytosol] + Manganese [periplasm] -> ADP [cytosol] + H+ [cytosol] + Manganese [cytosol] + Phosphate [cytosol] | several | 3.6.3.35 | sitA and sitB and sitC and sitD | -
NI2abcpp: Nickle (Ni+2) ABC transporter (periplasm) | ATP [cytosol] + H2O [cytosol] + Nickel [cytosol] -> ADP [cytosol] + H+ [cytosol] + Nickel [periplasm] + Phosphate [cytosol] | several | 3.6.3.24 | zntA | -
NI2tpp: Nickel (+2) transport in via permease (no H+) | Nickel [periplasm] -> Nickel [cytosol] | several | - | corA | -
NI2t3pp: Nickle (Ni+2) transport out via proton antiport (periplasm) | H+ [periplasm] + Nickel [cytosol] -> H+ [cytosol] + Nickel [periplasm] | several | - | yiiP or ybgR | -
NI2uabcpp: Nickel transport via ABC system (uptake, periplasm) | ATP [cytosol] + H2O [cytosol] + Nickel [periplasm] -> ADP [cytosol] + H+ [cytosol] + Nickel [cytosol] + Phosphate [cytosol] | several | 3.6.3.24 | (nikA and nikB and nikC and nikD and nikE) or mgtA | -
NO2t2rpp: Nitrite transport in via proton symport, reversible (periplasm) | H+ [periplasm] + Nitrite [periplasm] <-> H+ [cytosol] + Nitrite [cytosol] | several | - | nirC or narK | -
NO3t7pp: Nitrate transport in via nitrite antiport (periplasm) | Nitrite [cytosol] + Nitrate [periplasm] -> Nitrite [periplasm] + Nitrate [cytosol] | several | - | narK | -
ZN2abcpp: Zinc (Zn+2) ABC transporter, efflux (periplasm) | ATP [cytosol] + H2O [cytosol] + Zinc [cytosol] -> ADP [cytosol] + H+ [cytosol] + Phosphate [cytosol] + Zinc [periplasm] | several | 3.6.3.5 | zntA | -
ZN2tpp: Zinc transport in via permease (no H+) | Zinc [periplasm] -> Zinc [cytosol] | several | - | ygiE | -
ZN2t3pp: Zinc (Zn+2) transport out via proton antiport (periplasm) | H+ [periplasm] + Zinc [cytosol] -> H+ [cytosol] + Zinc [periplasm] | several | - | yiiP or ybgR | -
ZNabcpp: Zinc (Zn+2) transport via ABC system (periplasm) | ATP [cytosol] + H2O [cytosol] + Zinc [periplasm] -> ADP [cytosol] + H+ [cytosol] + Phosphate [cytosol] + Zinc [cytosol] | several | 3.6.3.5 | yebL and yebI and yebM | -